CLCN7
Type: protein
Organism: Homo sapiens
Identifier: P51798
Protein name: H(+)/Cl(-) exchange transporter 7

Curated causal relations that act on it:
1. TFE3 (Transcription factor E3) increases the expression of CLCN7 by transcriptional regulation (indirect).
  Evidence (PMID 24448649): Overexpression of TFE3 in ARPE-19 cells increased the mRNA abundance of 16 of the 17 genes tested, including those encoding several subunits of the v-ATPase (ATP6V0B1, ATP6V0D1, ATP6V0D2, and ATP6V1C1), lysosomal transmembrane proteins (CD63, CLCN7, CLCN3, LAMP1, and MCOLN1), and lysosomal hydrolases (GAA, GBA, GLA, CTSA, CTSD, CTSF, CTSS, and HEXA) (Fig. 5A). Western blotting confirmed the increase in several lysosomal proteins including LAMP1, RagC (encoded by RRAGC), cathepsin D (encoded by CTSD), and ATP6V1C1 in TFE3-overexpressing cells (fig. S5A).
2. TFEB (Transcription factor EB) increases the expression of CLCN7 by transcriptional regulation (indirect).
  Evidence (PMID 19556463; Figure 1): Under aberrant lysosomal storage conditions, TFEB translocated from the cytoplasm to the nucleus, resulting in the activation of its target genes. Expression analysis of lysosomal genes after TFEB overexpression and silencing. Blue bars show the fold change of the mRNA levels of lysosomal genes in TFEB- versus pcDNA3-transfected cells.